A biochemical reaction

Equation
S-Adenosyl-L-methionine + Anthranilate <=> S-Adenosyl-L-homocysteine + O-Methyl anthranilate

Compounds
* S-Adenosyl-L-methionine (C00019, C15H22N6O5S)
* S-Adenosyl-L-homocysteine (C00021, C14H20N6O5S)
* Anthranilate (C00108, C7H7NO2)
* O-Methyl anthranilate (C20634, C8H9NO2)

Substrate-product pairs
* S-Adenosyl-L-methionine / S-Adenosyl-L-homocysteine (RC00003)
* Anthranilate / O-Methyl anthranilate (RC00460)

Name of this reaction: S-adenosyl-L-methionine:anthranilate O-methyltransferase
KEGG reaction R10451

Enzymes
* anthranilate O-methyltransferase (EC 2.1.1.277)

Cross-references
* RHEA: 36106
